UDP-N-acetyl-alpha-D-glucosamine biosynthesis in Sus scrofa (Pig)

Class: Nucleotide-sugar biosynthesis

Sub-pathway: N-acetyl-alpha-D-glucosamine 1-phosphate from alpha-D-glucosamine 6-phosphate (route I)
Step 2 of 2: Phosphoacetylglucosamine mutase, gene PGM3, UniProt F1RQM2, EC 5.4.2.3
  N-acetyl-alpha-D-glucosamine 1-phosphate = N-acetyl-D-glucosamine 6-phosphate [RHEA:23804] PMID:468829, PMID:4996162
  Cofactors: Mg(2+)
  Regulation: Inhibited by Mn(2+), Cd(2+), Zn(2+), Cu(2+) and Be(2+).
  Function: Catalyzes the conversion of GlcNAc-6-P into GlcNAc-1-P during the synthesis of uridine diphosphate/UDP-GlcNAc, a sugar nucleotide critical to multiple glycosylation pathways including protein N- and O-glycosylation.
  Evidence for the pathway: curator inference (PMID:468829)
